2-Phenylacetamide (cpd01647) in ModelSEED biochemistry

formula C8H9NO, charge 0, mass 135.0; SMILES NC(=O)Cc1ccccc1; InChIKey LSBDFXRDZJMBSC-UHFFFAOYSA-N

Synonyms: 2-acetanilide; N-phenylacetamide; acetanilide; alpha-Phenylacetamide; alpha-phenylacetamide; alpha-toluamide; benzeneacetamide; phenyl-beta-acetylamine

KEGG C02505; MetaCyc CPD-238; ChEBI 16562; BiGG pad

Formed in:
- O2 + L-Phenylalanine => H2O + CO2 + 2-Phenylacetamide (rxn00489, EC 1.11.1.21, 1.11.1.7)
- NH3 + PACT => H2O + H+ + 2-Phenylacetamide (rxn01843, EC 3.5.1.4)
- H2O + Benzyl cyanide <=> 2-Phenylacetamide (rxn07644, EC 4.2.1.84)
Consumed in:
- 2-Phenylacetamide => L-Phenylalanine (rxn00496, EC 1.11.1.7)
- H2O + 2-Phenylacetamide <=> NH3 + Phenylacetic acid (rxn39346)